# L-Phenylalanine <=> Tropate
KEGG reaction R06744

## Equation
L-Phenylalanine <=> Tropate

## Compounds
L-Phenylalanine (C00079, C9H11NO2)
Tropate (C01456, C9H10O3)

## Pathways
Tropane, piperidine and pyridine alkaloid biosynthesis (map00960)
Biosynthesis of secondary metabolites (map01110)

## Comment
enzyme not yet characterized
